Automatic matches of the figure's words to Homo sapiens gene names (unchecked): NFKB1, NFKBIA, PTPN4, IRF6, TNF, IL10, IL12A, IL12B, CCL21

Caption: The impact of helminths on NF-κB activity and outcomes. (A) B. malayi infection results in decreased NF-κB activity and induces M2 and eventually Mreg macrophages, while patients with lymphatic pathology show increased angiogenesis associated with NF-κB activation. H. polygyrus induces semi-maturation of DCs and induces Th2 and regulatory events through modulation of NF-κB activity. Products released by T. spiralis affect NF-κB activity in LPS-activated macrophages, significantly reducing proinflammatory cytokine production. (B) T. solium larval antigens activate the NF-κB pathway in monocytes inducing chemokine release. M. corti antigens inhibit LPS-induced inflammatory phenotypes in microglia cells via NF-κB modulation. (C) F. hepatica tegumental antigens temporarily prevent LPS-induced NF-κB in DC, suppressing maturation. S. mansoni induces NF-κB activation in human hepatic stellate cells which is associated with liver fibrosis; a similar situation occurs in S. Japonicum-infected mice.
Paper: The Role of Nuclear Factor Kappa B (NF-κB) in the Immune Response against Parasites. Piotr Bąska, et al. Pathogens. 2022 Mar;11(3):310. PMC8950322, F3
Pathway figure: Nuclear Factor Kappa B (NFKB) in the Immune Response against Parasites
